# yeast amino acid transporter
KEGG ortholog K16261
Symbol: YAT

## Functional classification
  KEGG Orthology (KO) > Brite Hierarchies > Protein families: signaling and cellular processes > Transporters
  Transporters > Other transporters > Electrochemical potential-driven transporters

## Genes in model organisms
  Saccharomyces cerevisiae (budding yeast): BAP2, TAT1, AGP2, AGP1, BAP3, SSY1, GNP1, CAN1, AGP3, HIP1, GAP1, MMP1, LYP1, ALP1, TAT2, PUT4, DIP5, SAM3
  Schizosaccharomyces pombe (fission yeast): agp3, dip5, SPOM_SPBC1652.02, meu22, SPOM_SPBC359.01, aat1, nrg1, per1, isp5, cat1, put4

## Cross-references
  COG: COG0833
  GO: 0015171
  TC: 2.A.3.10

## References
  Jack DL et al. The amino acid/polyamine/organocation (APC) superfamily of transporters specific for amino acids, polyamines and organocations. Microbiology 146 ( Pt 8):1797-814 (2000) doi:10.1099/00221287-146-8-1797
  Horak J. Yeast nutrient transporters. Biochim Biophys Acta 1331:41-79 (1997) PMID:9325435
  Regenberg B et al. Substrate specificity and gene expression of the amino-acid permeases in Saccharomyces cerevisiae. Curr Genet 36:317-28 (1999) doi:10.1007/s002940050506
